Pathway figure: Design of disease network based on mRNA expression analysis and effects of cytokines, chemokines and growth factors described in the literature
Paper: Design and validation of a disease network of inflammatory processes in the NSG-UC mouse model. Henrika Jodeleit, et al. J Transl Med. 2017;15:265. PMC5745765, F11
Candidate Homo sapiens genes, from OCR of the figure and alias matching: IFNG, IL33, TSLP, CD1A, TGFB1, HGF
Candidate Mus musculus genes, from OCR of the figure and alias matching: Ifng, Il34, Tslp, Tgfb1, Hgf

Caption: Design of disease network based on mRNA expression analysis and effects of cytokines, chemokines and growth factors described in the literature. Blockade of TNFα leads to inhibition of the proinflammatory pathway whereas the remodeling pathway remains unaffected
